MTA1: pathway-derived functional interactions
Reactome functional interaction network. Organism: Homo sapiens.

- MTA1 acts on [activation] TAF1A, TAF1B, TAF1C, TAF1D, TBP, UBTF.
- MTA1 acts on [catalysis, same complex, shared input] H3-3A, H3C1, H3C15, H4C1.
- MTA1 inhibits (-) and is acted on by [activation, inhibition, same complex, shared input] EBF2, HNRNPU.
- MTA1 inhibits (-) and is acted on by [activation, inhibition] ATF2, EGR1, MAF1, PPARG, PPARGC1A, RXRA, TP53.
- MTA1 is acted on by [catalysis] PIAS1, PIAS3, PIAS4.
- MTA1 is functionally linked, without direction, to [same complex, same reaction, shared input] HDAC1, ZNF423.
- MTA1 is functionally linked, without direction, to [same complex, same reaction] CHD3, CHD4, HDAC2, MBD3, RBBP4, RBBP7.
- MTA1 is functionally linked, without direction, to [same complex, shared input] ACTB, ACTL6A, ARID1A, ARID1B, BCL7A, BCL7B, BCL7C, C19ORF84, DNMT3A, DNMT3L, DPF1, DPF2, DPF3, EHMT2, ERCC6, ESR1, LMO4, PIWIL4, SALL4, SMARCA2, SMARCA4, SMARCB1, SMARCC1, SMARCC2, SMARCD1, SMARCD2, SMARCD3, SMARCE1, SPOCD1, SS18, SS18L1, TRIM28, TTF1, ZNF93.
- MTA1 is functionally linked, without direction, to [same reaction] ARID4A, ARID4B, BRMS1, HDAC3, HDAC5, HDAC7, HMG20B, JUN, KDM1A, MECOM, MTA2, MTA3, NR2E1, PHF21A, RCOR1, REST, SAP18, SAP30, SAP30L, SNAI1, SNAI2, SUDS3.
- MTA1 is functionally linked, without direction, to [shared input] SUMO2, SUMO3, UBE2I.